# probable acyl-CoA thiolase (PA3454)

Organism: Pseudomonas aeruginosa PAO1
Location: Cytoplasmic
General function: metabolic process
Specific function: transferase activity, transferring acyl groups other than amino-acyl groups, catalytic activity

## Reactions
a 2,3,4-saturated fatty acyl CoA + acetyl-CoA <= a 3-oxoacyl-CoA + coenzyme A
octanoyl-CoA + acetyl-CoA <= 3-oxodecanoyl-CoA + coenzyme A

## Gene Ontology
Function: transferase activity, transferring acyl groups other than amino-acyl groups; catalytic activity
Process: metabolic process